One subsystem of OptFlux repository model iHZ565, a genome-scale metabolic model of Sinorhizobium meliloti 1021: 9 reactions and 13 genes.

- ATP + Coenzyme A + Succinate ⇌ ADP + Phosphate + Succinyl-CoA in the cytosol. succinyl-CoA synthetase (ADP-forming) (EC 6.2.1.5), encoded by (SMc02480) and (SMc02481).
- Flavin adenine dinucleotide oxidized + Succinate ⇌ Flavin adenine dinucleotide reduced + Fumarate in the cytosol. succinate dehydrogenase (EC 1.3.99.1), encoded by (SMc02463) and (SMc02464) and (SMc02465) and (SMc02466).
- Fumarate + H2O ⇌ L-Malate in the cytosol. fumarase (EC 4.2.1.2), encoded by SMc00149.
- Acetyl-CoA + H2O + Oxaloacetate → Citrate + Coenzyme A + H+ in the cytosol. citrate synthase (EC 2.3.3.1), encoded by SMc02087.
- Citrate ⇌ cis-Aconitate + H2O in the cytosol. aconitase (half-reaction A, Citrate hydro-lyase) (EC 4.2.1.3), encoded by SMc03846.
- cis-Aconitate + H2O ⇌ Isocitrate in the cytosol. aconitase (half-reaction B, Isocitrate hydro-lyase) (EC 4.2.1.3), encoded by SMc03846.
- Isocitrate + Nicotinamide adenine dinucleotide ⇌ 2-Oxoglutarate + CO2 + Nicotinamide adenine dinucleotide - reduced in the cytosol. isocitrate dehydrogenase (NAD) (EC 1.1.1.42), encoded by SMc00480.
- 2-Oxoglutarate + H+ + Lipoamide ⇌ CO2 + S-Succinyldihydrolipoamide in the cytosol. oxoglutarate dehydrogenase (lipoamide) (EC 1.2.4.2), encoded by SMc02482.
- Coenzyme A + S-Succinyldihydrolipoamide → Dihydrolipoamide + Succinyl-CoA in the cytosol. oxoglutarate dehydrogenase (dihydrolipoamide S-succinyltransferase) (EC 2.3.1.61), encoded by (SM_b20019) or (SMc02483).

Subsystem: TCA Cycle